Mouse Ext1 PMID:19850926
Organism: Mus musculus
Type: Gene Ontology causal activity model
Gene products: Ext1

Steps, upstream to downstream:
1. activity of Ext1 [mutant phenotype: PMID 19850926]
   is causally upstream of or within extracellular matrix binding [mutant phenotype: PMID 19850926]

2. activity of Ext1 [mutant phenotype: PMID 19850926]
   is causally upstream of or within collagen fibril organization [mutant phenotype: PMID 19850926]

3. activity of Ext1 [mutant phenotype: PMID 19850926]
   is causally upstream of or within cell adhesion [mutant phenotype: PMID 19850926]

4. activity of Ext1 [mutant phenotype: PMID 19850926]
   is causally upstream of or within step 5 (cellular response to fibroblast growth factor stimulus) [mutant phenotype: PMID 19850926]

5. cellular response to fibroblast growth factor stimulus
   part of: ERK1 and ERK2 cascade [PMID 19850926]